MNXR158660: 3-Hydroxyacyl Coenzyme A Dehydrogenase

Reaction: NADH + 3-oxo-(7Z-hexadecenoyl)-CoA + 5 H(+) = (S)-3-Hydroxy-7-Hexadecenoyl Coenzyme A + NAD(+)
Mass and charge balanced.

The same reaction in each source database:
- BiGG HMR_3232 (3-Hydroxyacyl Coenzyme A Dehydrogenase): H+ + Nicotinamide adenine dinucleotide - reduced + 3-Oxo-7-Hexadecenoyl Coenzyme A = Nicotinamide adenine dinucleotide + (S)-3-Hydroxy-7-Hexadecenoyl Coenzyme A
- BiGG HMR_3348 (3-Hydroxyacyl Coenzyme A Dehydrogenase): H+ + Nicotinamide adenine dinucleotide - reduced + 3-Oxo-7-Hexadecenoyl Coenzyme A = Nicotinamide adenine dinucleotide + (S)-3-Hydroxy-7-Hexadecenoyl Coenzyme A
